Mammalian target of rapamycin (mTOR) network
Safety and clinical efficacy of everolimus in the treatment of advanced renal cell carcinoma (RCC). Rohan Shahani, et al. Drug Healthc Patient Saf. 2010;2:85-91. PMC3108692, F1

The mammalian target of rapamycin (mTOR) network. mTOR is a central component of the phosphoinositide 3′ kinase/protein kinase B (PI3K)/Akt signaling pathway that mediates eukaryotic cell growth and proliferation. The mTOR kinase is the catalytic component of two distinct multiprotein complexes called mTOR complex 1 (mTORC1) and mTORC2. mTORC1 also contains raptor, MLST8, and praline-rich Akt substrate 40 (PRAS40) (a repressor). In tumor cells, mTORC1 activity is aberrantly elevated. Diverse positive and negative growth signals influence the activity level of mTORC1, many of which converge upon the tuberous sclerosis complex 1 (TSC1)/TSC2 complex and Ras homolog enriched in brain (Rheb). PI3K receives activating signals from growth factor receptors or it may be activated constitutively in some tumors. Phosphatase and tensin homolog (PTEN) reverses the action of PI3K and functions as a tumor suppressor. Akt also promotes mTORC1 activity by phosphorylating TSC1/TSC2 and PRAS40, resulting in guanosine-5’-triphosphate (GTP) loading of Rheb and suppression of the PRAS40 repressor. Downstream, mTORC1 phosphorylates the 70-kDa ribosomal protein S6 kinase (p70S6K) (activation) and eukaryotic translation initiation factor 4E binding protein (4EBP-1) (inhibition of negative regulator) to increase messenger RNA translation of specific proteins. mTOR-regulated proteins include D-type cyclins and c-Myc (which increase cell proliferation), hypoxia-inducible factor-1α (HIF-1α) (which increases synthesis of the proangiogenic factor vascular endothelial growth factor [VEGF]), various glycolytic enzymes, and growth factors (which can promote cell survival). Activation and inhibition induced by direct phosphorylation at one or more sites is indicated by a phosphate (P). The mTOR inhibitors (rapamycin, temsirolimus, everolimus, deforolimus) inhibit mTORC1 by first binding to the intracellular protein FK506 binding protein 1A, 12 kDa (FKBP12); the resultant mTOR inhibitor-FKBP12 complex then binds mTOR, blocking mTORC1 to inhibit its kinase activity. Through the specific inhibition of mTORC1 activity, the mTOR inhibitors display a multifunctional biologic activity profile, blocking cell proliferation, cell growth, cell survival, and angiogenesis in preclinical tumor models. Figure reprinted with permission from Wyeth Pharmaceuticals, Collegeville, PA, USA.Abbreviations: MAPK, mitogen-activated protein kinase; S6RP, S6 ribosomal protein.

Text mining of the figure suggests these Homo sapiens genes: PTEN, TSC2, TSC1, MTOR, RHEB, MLST8
